# Adsorbed diphtheria toxoid for adult use (JP18)
KEGG drug D03927
Also called: Diphtheria toxoid absorbed

[Efficacy]
  Toxoid

[Classification]
  Anatomical Therapeutic Chemical (ATC) classification > J ANTIINFECTIVES FOR SYSTEMIC USE > J07 VACCINES > J07A BACTERIAL VACCINES > J07AF Diphtheria vaccines > J07AF01 Diphtheria toxoid
  Drugs listed in the Japanese Pharmacopoeia > Chemicals

[Comment]
  Component of Diphtheria and Tetanus Toxoids and Acellular Pertussis Vaccine Adsorbed
  ATC code: J07AF01
  Chemical structure group: DG00671

[Cross-references]
  PubChem: 47205916
